Organism: Homo sapiens

Regulation collected from pathway and interaction resources:
1. Binding partners, no direction known: DNAAF6 [HuRI, IntAct; PMID 32296183]; MAPRE1 [HINT, HuRI, IntAct; PMID 33961781, 32296183]; MAPRE2 [HINT, HuRI, IntAct; PMID 33961781, 32296183]; MAPRE3 [HINT, HuRI, IntAct; PMID 33961781, 32296183]

Intercellular roles and location: intracellular, plasma membrane

Target: GAS2L2
Identifier: Q8NHY3
Protein name: GAS2-like protein 2